1,2,7,8-tetrachlorodibenzofuran
Homo sapiens, Comparative Toxicogenomics Database, MeSH C078328

1,2,7,8-tetrachlorodibenzofuran binds to protein:
- AHR (PMID 1332906)
